Fatty Acid Degradation in Plasmodium vivax Sal-1
Subsystem of iAM_Pv461, a genome-scale metabolic model of Plasmodium vivax Sal-1. It holds 1 reaction and 5 genes.
The model file names no subsystems; reactions are grouped by the subsystem or pathway that their identifiers have in BiGG, VMH, KEGG or MetaCyc, so a group may be only a fragment of its pathway.

- ATP + Coenzyme A + Tetradecanoate (n-C14:0) → AMP + Diphosphate + Tetradecanoyl-CoA (n-C14:0CoA) in the cytosol. Fatty acid  CoA ligase  tetradecanoate, encoded by PVX_002785 or PVX_079990 or PVX_114100 or PVX_100890 or PVX_113465.

Genes: PVX_002785, PVX_079990, PVX_114100, PVX_100890, PVX_113465